Organism: Staphylococcus aureus (strain JH9)

Sub-pathway: XMP from xanthine
Step 1 of 1: Xanthine phosphoribosyltransferase, gene xpt (SaurJH9_0435), UniProt A5IPW7, EC 2.4.2.22
  XMP + diphosphate = xanthine + 5-phospho-alpha-D-ribose 1-diphosphate [RHEA:10800]
  Location: Cytoplasm
  Evidence for the pathway: by sequence model

Pathway: XMP biosynthesis via salvage pathway (purine metabolism) in Staphylococcus aureus (strain JH9).
